Curated chemical-gene interactions, Comparative Toxicogenomics Database
Organism: Fundulus heteroclitus

The compound results in increased expression of mRNA:
- CYP1A (PMID 14967520)

Compound: Creosote (MeSH D003407)
